HSPB1: innate immunity interactions
Curated in InnateDB. Organism: Homo sapiens.

- EZH2 interacts with HSPB1 (physical association). anti bait coimmunoprecipitation, epithelial cell, prostate gland, PMID 24457600; affinity chromatography technology, PMID 24457600
- HSPB1 interacts with CHUK (physical association). coimmunoprecipitation, epithelial cell, liver cancer cell, PMID 19331697; affinity chromatography technology, PMID 16840786
- HSPB1 physically interacts with CHUK (physical interaction). coimmunoprecipitation, epithelial cell, colorectal adenocarcinoma cell line, PMID 16840786
- IKBKB interacts with HSPB1 (physical association). coimmunoprecipitation, epithelial cell, liver cancer cell, PMID 19331697; affinity chromatography technology, PMID 16840786
- IKBKB physically interacts with HSPB1 (physical interaction). coimmunoprecipitation, epithelial cell, colorectal adenocarcinoma cell line, PMID 16840786
- IL7R interacts with HSPB1 (physical association). anti bait coimmunoprecipitation, CD4-positive helper T cell, PMID 20167604
- NFKBIA interacts with HSPB1 (physical association; NFKBIA dna). coimmunoprecipitation, epithelial cell, liver cancer cell, PMID 19331697
- NFKBIA physically interacts with HSPB1 (physical interaction). coimmunoprecipitation, monocyte, histiocytic lymphoma cell, PMID 12897149
- PSMC6 physically interacts with HSPB1 (physical interaction). coimmunoprecipitation, monocyte, histiocytic lymphoma cell, PMID 12897149
- Phosphorylation of HSPB1 by PRKD1 (phosphorylation reaction; PRKD1 as enzyme, HSPB1 as enzyme target). in-gel kinase assay, endothelial cell, umbilical vein endothelial cell line, PMID 18440775